Kinetic measurements of one enzymatic reaction
Bos taurus: NAD+ nucleosidase (EC 3.2.2.5). Source: Characterization of detergent-solubilized beef liver mitochondrial NAD+ glycohydrolase and its truncated hydrosoluble form (PMID 8611505).
  - forward direction; tissue liver; rate law Michaelis-Menten; pH 8, 22 °C; Km(1,N6-etheno-NAD+) 9e-06 M, concentration(unknown compound) 0.01 mg/ml, concentration(1,N6-etheno-NAD+) 1e-06 to 4e-05 M
  - forward direction; tissue liver; cofactor Zn2+; rate law Michaelis-Menten; pH 8, 22 °C; Km(1,N6-etheno-NAD+) 1e-05 M, concentration(1,N6-etheno-NAD+) 1e-06 to 4e-05 M
  - forward direction; tissue liver; inhibited by Nicotinamide; rate law Inhibition; pH 8, 22 °C; concentration(Nicotinamide) 0 to 0.002 M, Ki(Nicotinamide) 0.000128 M, concentration(1,N6-etheno-NAD+) 1e-05 M
  - forward direction; tissue liver; inhibited by Nicotinamide; cofactor Zn2+; rate law Inhibition; pH 8, 22 °C; Ki(Nicotinamide) 0.00015 M, concentration(Nicotinamide) 0 to 0.002 M, concentration(1,N6-etheno-NAD+) 1e-05 M

Reaction: H2O + 1,N6-etheno-NAD+ <-> ADPribose + 1,N6-etheno-Nicotinamide (SABIO-RK)
MetaNetX Reaction: MNXR131212